Target: RTL8C
Organism: Homo sapiens
Identifier: O15255
Protein name: CAAX box protein 1

Regulation collected from pathway and interaction resources:
Binding partners, no direction known: ABL1 [DOMINO, SPIKE; PMID 17474147]; PEG10 [HINT, HuRI, IntAct; PMID 33961781, 25416956, 32296183]; UBQLN1 [HPRD, HuRI, IntAct, SPIKE; PMID 16713569, 25416956, 32296183]

Intercellular roles and location: plasma membrane